Regulation of DNA methylation and demethylation
TET proteins and the control of cytosine demethylation in cancer. Laurianne Scourzic, et al. Genome Med. 2015;7(1):9. PMC4308928, F1

Regulation of DNA methylation and demethylation. DNA demethylation can occur spontaneously via the DNMT enzymes that methylated the nucleotide cytosine (5-methylcytosine, 5-mC) originally. A passive replication-dependent mechanism of DNA methylation is also possible. Several active demethylation pathways have been postulated. TET family proteins catalyze the oxidation of 5-mC into 5-hydroxymethylcytosine (5-hmC) and can further oxidize 5-hmC to 5-formylcytosine (5-fC) and 5-carboxycytosine (5-caC). 5-hmC recognition and transformation into 5-hydroxymethyluracyl (5-hmU) by activation-induced deaminase (AID) to facilitate repair by DNA glycosylase and the base-excision repair (BER) pathway is still controversial. These latter activities are also thought to process 5-fC and 5-caC into unmodified cytosine . The decarboxylases involved in this process are still to be identified. APOBEC, apolipoprotein B mRNA editing enzyme; DNMT, DNA methyltransferase; T, thymine; TDG, thymine DNA glycosylase; TET, ten-eleven translocation.
